Organisms with evidence: Staphylococcus aureus, Pseudomonas putida KT2440
Source: MetaCyc
The source copy stores no step order; order and directions below are inferred from shared metabolites.

Reactions in order:
1. L-histidine <=> D-histidine (EC 5.1.1.10, 5.1.1.24)
   enzyme: histidine racemase [Staphylococcus aureus], encoded by cntK (Q2FVE4)
   enzyme: histidine racemase [Pseudomonas putida], encoded by alr (PP_3722); cofactors: pyridoxal 5'-phosphate; located in periplasm (sensu Gram-negative Bacteria)
2. S-adenosyl-L-methionine + D-histidine => N-[(3S)-3-amino-3-carboxypropyl]-D-histidine + S-methyl-5'-thioadenosine + H+ (EC 2.5.1.152)
   enzyme: D-histidine (S)-2-aminobutanoyltransferase [Staphylococcus aureus], encoded by cntL (Q2FVE5)
3. N-[(3S)-3-amino-3-carboxypropyl]-D-histidine + pyruvate + NADPH + H+ => staphylopine + H2O + NADP+ (EC 1.5.1.52)
   enzyme: staphylopine dehydrogenase [Staphylococcus aureus], encoded by cntM (Q2FVE6)

Genes (4): cntK, alr, cntL, cntM

This is the pathway staphylopine biosynthesis

Identifier: PWY-8007
Pathway class: Siderophore and Metallophore Biosynthesis
Expected taxonomic range: Bacteria
